Chloroethylene oxide (cpd31024) in ModelSEED biochemistry

formula C2H3ClO, charge 0, mass 77.9872; SMILES ClC1CO1; InChIKey WBNCHVFLFSFIGK-UHFFFAOYSA-N

Synonyms: chlorooxirane

KEGG C20303; MetaCyc CPD-19004

Formed in:
- 2-chloro-2-hydroxyethyl-CoM <=> CoM + Chloroethylene oxide (rxn40508, EC 4.4.1.23)
- NADH + O2 + H+ + Chloroethylene => H2O + NAD + Chloroethylene oxide (rxn42420, EC 1.14.13.69)